# Deleted entry
EC 6.3.2.27
Class: Ligases > Forming carbon-nitrogen bonds > Acid-D-amino-acid ligases (peptide synthases)

[Comment]
Deleted entry: The activity is covered by two independent enzymes, EC 6.3.2.38 N2-citryl-N6-acetyl-N6-hydroxylysine synthase, and EC 6.3.2.39, aerobactin synthase

[History]
EC 6.3.2.27 created 2002, modified 2006, deleted 2012
